# tumor necrosis factor receptor superfamily member 16
KEGG ortholog K02583
Symbol: NGFR, TNFRSF16, CD271

## Pathways
* Virion - Ebolavirus, Lyssavirus and Morbillivirus (map03265)
* MAPK signaling pathway (map04010)
* Ras signaling pathway (map04014)
* Rap1 signaling pathway (map04015)
* Cytokine-cytokine receptor interaction (map04060)
* PI3K-Akt signaling pathway (map04151)
* Apoptosis - multiple species (map04215)
* Neurotrophin signaling pathway (map04722)
* Transcriptional misregulation in cancer (map05202)

## Functional classification
* KEGG Orthology (KO) > Brite Hierarchies > Protein families: signaling and cellular processes > Cytokine receptors
* KEGG Orthology (KO) > Brite Hierarchies > Protein families: signaling and cellular processes > CD molecules
* Cytokine receptors > Tumor necrosis factor receptors > TNF receptor superfamily
* CD molecules > Proteins

## Genes in model organisms
* Homo sapiens (human): NGFR
* Mus musculus (house mouse): Ngfr
* Rattus norvegicus (rat): Ngfr
* Danio rerio (zebrafish): ngfra, ngfrb, nradd

## Cross-references
* GO: 0005031 0043121 0048406

## References
* Johnson D et al. Expression and structure of the human NGF receptor. Cell 47:545-54 (1986) PMID:3022937
* Patapoutian A and Reichardt LF. Trk receptors: mediators of neurotrophin action. Curr Opin Neurobiol 11:272-80 (2001) doi:10.1016/S0959-4388(00)00208-7
